A drug

Properties
* Formula: C8H11N3O6S
* Exact mass: 277.0369
* Mol weight: 277.2544

Efficacy
* Antibacterial, beta-Lactamase inhibitor

Targets
* beta-lactamases

Class
* Antibacterial
* DG01479  beta-Lactamase inhibitor

This drug is Durlobactam (USAN/INN).
KEGG drug D11591

Classification
* Drug groups > Antibacterial > DG01479  beta-Lactamase inhibitor > DG03057  Durlobactam

Comment
* Chemical structure group: DG03057

Cross-references
* CAS: 1467829-71-5
* PubChem: 405226458
* ChEBI: 229539
